Linoleic Acid
Cavia porcellus, Comparative Toxicogenomics Database, MeSH D019787

Effects on cell and tissue processes:
- [VX-agent affects fatty acid metabolic process] which results in decreased abundance of Linoleic Acid, in Plasma (PMID 32720192)
